Organism: Homo sapiens
Source: CancerGeneCensus, translocation partner

Members (3):
- CRTC1, CRTC3, YAP1

Category: MAML2